OptFlux repository model iSR432: Heme Biosynthesis
Organism: an organism that the file does not name
3 reactions.

1. porphobilinogensynthase (PPBNGS), EC 4.2.1.24
   2 5-Amino-4-oxopentanoate => H+ + 2 H2O + Porphobilinogen  (cytosol)

2. hydroxymethylbilanesynthase (HMBS), EC 2.5.1.61
   H2O + 4 Porphobilinogen => Hydroxymethylbilane + 4 Ammonium  (cytosol)

3. uroporphyrinogen-IIIsynthase (UPP3S), EC 4.2.1.75
   Hydroxymethylbilane => H2O + Uroporphyrinogen III  (cytosol)